Sneaking into the viral safe-houses: Implications of host components in regulating integrity and dynamics of rotaviral replication factories
Sneaking into the viral safe-houses: Implications of host components in regulating integrity and dynamics of rotaviral replication factories. Pritam Chandra, et al. Front Cell Infect Microbiol. 2022;12:977799. PMC9515456, F2

Host cellular contribution in regulating early viroplasm dynamics. Following entry to the host cell, RV NSP2, and NSP5 initiate viroplasm biogenesis. Nucleation of the viroplasm starts with the cytoplasmic, dispersed NSP2 (dNSP2) which phosphorylates itself by the intrinsic NTPase and autokinase activity. NSP2 further interacts with Lipid droplets (LDs) and hypophosphorylated NSP5. Host cellular protein CK1α localizes to viroplasms and phosphorylates NSP2 (at serine 313) and NSP5 (at serine 67). NSP5 is also phosphorylated by another host cellular kinase CKII and by the kinase activity of NSP2. Gradually, NSP5 becomes hyperphosphorylated and dNSP2 gets converted into viroplasmic NSP2 (vNSP2) through conformational changes. The size of the viroplasms and LDs continues to increase over time and the maturing viroplasms accumulate other viral proteins such as VP1, VP2, and VP6. An active ubiquitin proteasome system (UPS) is required for the early dynamics of viroplasms. Proteasome inhibition by small molecules (by MG132 and Bortezomib) leads to smaller viroplasmic size and abrogated translocation of VP1, VP2, and VP6 into the viroplasms. Inhibiting LD biogenesis by targeting the enzymes of the LD synthesis pathway or promoting LD fragmentation compromises early viroplasm dynamics. Notably, SUMOylation of NSP5 at multiple lysine residues has been shown to be important for NSP5-VP2 induced viroplasm-like structure (VLS) formation. However, the importance of NSP5 SUMOylation in viroplasm formation under natural infection scenarios is questionable.
